Causal activity model. Organism: Danio rerio.

1. activity of phyhd1 [mutant phenotype: PMID 41404801]
   is causally upstream of or within oxidative RNA demethylation [mutant phenotype: PMID 41404801]

Gene products: phyhd1

Model: Oxidative RNA demethylation enabled by phyhd1 Drer